Organism: Mus musculus
Source: iPTMnet
Note: the organism is that of the substrates

Substrates (phosphorylation sites) (6):
- Atf2 (activating transcription factor 2): T53 (UniProt); PMID 17242355
- Canx (calnexin): S563 (UniProt); PMID 17208939
- Dusp1 (dual specificity phosphatase 1): S359 (UniProt); S364 (UniProt); PMID 10617468
- Fos (Fos proto-oncogene, AP-1 transcription factor subunit): S362 (UniProt); S374 (UniProt); T325 (UniProt); T331 (UniProt); PMID 12134156
- Myocd (myocardin): S812 (UniProt); S859 (UniProt); S866 (UniProt); T893 (UniProt); PMID 19776005
- Stmn1 (stathmin 1): S25 (UniProt); S38 (UniProt); PMID 15345747

Enzyme: MAPK3
